Reaction: H2O + Glucosylceramide <-> D-Glucose + N-Acylsphingosine (SABIO-RK)
Pathways: Metabolic pathways; Sphingolipid metabolism
KEGG Reaction: R01498